One subsystem of Imam2011_RhodobacterSphaeroides_MetabolicNetwork (BioModels MODEL1106220000), a genome-scale metabolic model of Cereibacter sphaeroides: 6 reactions and 8 genes.

- Methanol + H2O2 => Formaldehyde + 2 H2O in the cytosol. catalase, encoded by RSP_2380 or RSP_2779.
- Glutathione + Formaldehyde => S-(Hydroxymethyl)glutathione in the cytosol. glutathione-dependent formaldehyde-activating enzyme, encoded by RSP_2575.
- S-(Hydroxymethyl)glutathione + NAD <=> S-Formylglutathione + NADH + H in the cytosol. alcohol dehydrogenase class III, encoded by RSP_2576.
- S-Formylglutathione + H2O <=> Formate + Glutathione + H in the cytosol. S-formylglutathione hydrolase, encoded by RSP_0852.
- Methanol + NAD <=> Formaldehyde + NADH + H in the cytosol. putative PQQ dehydrogenase protein, encoded by RSP_2578.
- 5-Methyltetrahydrofolate + NADP <=> 5,10-Methylenetetrahydrofolate + NADPH + 2 H in the cytosol. 5,10-methylenetetrahydrofolate reductase, encoded by RSP_2172 or RSP_2769.

Subsystem: Methane metabolism